Reaction: Periplasmic O antigen group O:53 polysaccharide with a very long chain length (100 repeat units) (MNXM1092370) + 24 undecaprenyl diphosphate (MNXM1364680) = 25 Periplasmic O antigen group O:53 polysaccharide with a short chain length (15 repeat units) (MNXM1094380)
Not balanced or not checked.

The same reaction in each source database:
- BiGG: 24 Undecaprenyl diphosphate + Periplasmic O antigen group O:53 polysaccharide with a very long chain length (100 repeat units) = 25 Periplasmic O antigen group O:53 polysaccharide with a short chain length (15 repeat units)

Names: O-antigen group O:53 polymerase yielding a long O antigen chain length (25 repeat units)

Source identifiers: BiGG OA53PL
MetaNetX MNXR160022
